impaired, Hive thermoregulation
Key event 568, AOP-Wiki

Level of organisation: Population
Component: process thermoregulation behavior (NBO:0000051), action abnormal
Upstream events: Increase, Mitochondrial dysfunction; Decrease, Number of worker bees
Downstream events: Weakened, Colony; Death/Failure, Colony

Part of:
- Nicotinic acetylcholine receptor activation contributes to impaired hive thermoregulation and leads to colony loss/failure (AOP 79, as key event)
- Nicotinic acetylcholine receptor activation contributes to accumulation of damaged mitochondrial DNA and leads to colony loss/failure (AOP 80, as adverse outcome)
- Suppression of immune system contributes to impaired development and leads to colony loss/failure (AOP 84, as adverse outcome)